Regulated entity: RNF181
Type: protein
Organism: Homo sapiens
Identifier: Q9P0P0
Protein name: E3 ubiquitin-protein ligase RNF181

Curated causal relations that act on it:
1. Ub:E2 (complex: E2 conjugating enzyme, Ubiquitin) up-regulates the activity of RNF181 by ubiquitination.
  Evidence (PMID 34199813; Homo sapiens): The ubiquitination process is mediated sequentially by three classes of enzymes consisting of a Ub-activating enzyme E1, a Ub-conjugating enzyme E2, and a Ub ligase E3. Ub is first activated by E1 in an adenosine 5′-triphosphate (ATP)-dependent manner t